# hsa-miR-5007-3p

Organism: Homo sapiens
Source: miRTarBase
Content: experimentally tested microRNA to target interactions; genes are those of the organism named

Weak evidence from HITS-CLIP, PMID 19536157 (11):
VLDLR METTL24 CFHR3 ANKRD46 SCOC SPN PDK3 MAP10 PICALM TMEM67 METTL8

Weak evidence from HITS-CLIP, PMID 21572407 (4):
CALHM5, SPPL2A, UNK, MCAM

Weak evidence from HITS-CLIP, PMID 23313552 (5):
WAC, DCTN5, EOGT, RHOBTB3, WDR35

Weak evidence from HITS-CLIP, PMID 23824327 (11):
ACTR2, KLHL4, TYW3, ZNF37A, MPEG1, TTF2, AJAP1, AGO3, FRMD3, PPP2R1A, UTP4

Weak evidence from PAR-CLIP, PMID 20371350 (8):
ATM, BCOR, DSPP, OPHN1, SLC7A2, SSB, ZNF711, ZNF846

Weak evidence from PAR-CLIP, PMID 21572407 (7):
SPPL3 GPRASP3 UBE3A POM121C ZBTB44 ZNF449 PPP1R12A

Weak evidence from PAR-CLIP, PMID 22012620 (5):
ADO, WNK1, TMEM131L, PPIL3, SALL1

Weak evidence from PAR-CLIP, PMID 22100165 (2):
- FGF9 (fibroblast growth factor 9)
- ROCK2 (Rho associated coiled-coil containing protein kinase 2)

Weak evidence from PAR-CLIP, PMID 22291592 (1):
- ACTRT3 (actin related protein T3)

Weak evidence from PAR-CLIP, PMID 23446348 (13):
- TACR3 (tachykinin receptor 3)
- EIF1AX (eukaryotic translation initiation factor 1A X-linked)
- KRT222 (keratin 222)
- SMC1A (structural maintenance of chromosomes 1A)
- IFTAP (intraflagellar transport associated protein)
- PDCD10 (programmed cell death 10)
- RAI1 (retinoic acid induced 1)
- STRIP2 (striatin interacting protein 2)
- PHF8 (PHD finger protein 8)
- SCAMP1 (secretory carrier membrane protein 1)
- LNPEP (leucyl and cystinyl aminopeptidase)
- YY1 (YY1 transcription factor)
- NUP54 (nucleoporin 54)

Weak evidence from PAR-CLIP, PMID 23592263 (3):
- INSIG1 (insulin induced gene 1)
- DDT (D-dopachrome tautomerase)
- SMIM13 (small integral membrane protein 13)

Weak evidence from PAR-CLIP, PMID 24398324 (1):
- DNAJB9 (DnaJ heat shock protein family (Hsp40) member B9)

Weak evidence from PAR-CLIP, PMID 26701625 (2):
- NUDT3 (nudix hydrolase 3)
- HNRNPU (heterogeneous nuclear ribonucleoprotein U)

Weak evidence from PAR-CLIP, PMID 27292025 (2):
FAM227A, ZBTB34
